MNXR96023: R group artificial flux

Reaction: 4 (8Z,11Z,14Z,17Z)-eicosatetraenoyl-CoA (MNXM1104574) [side 1] + 8 FADH2 (MNXM1105762) [side 2] + 8 NADPH (MNXM738702) [side 2] = 8 FAD (MNXM1364149) [side 2] + 5 R group 5 Coenzyme A homo sapiens (MNXM4800) [side 1] + 8 NADP(+) (MNXM5) [side 2]
Not balanced or not checked. Transport between compartments.

The same reaction in each source database:
- BiGG ARTFR53 (R group artificial flux): 2 Flavin adenine dinucleotide oxidized [mitochondrion] + 2 Nicotinamide adenine dinucleotide phosphate [mitochondrion] + 1.25 R group 5 Coenzyme A homo sapiens [cytosol] = 2 Flavin adenine dinucleotide reduced [mitochondrion] + 2 H+ [mitochondrion] + 2 Nicotinamide adenine dinucleotide phosphate - reduced [mitochondrion] + Eicosatetranoyl coenzyme A [cytosol]
